ABC-type quaternary amine transporter
Rhea reaction RHEA:11036

Enzyme classification: EC 7.6.2.9, ABC-type quaternary amine transporter
Equation: a quaternary ammonium(out) + ATP + H2O = a quaternary ammonium(in) + ADP + phosphate + H(+)
Left side:
- a quaternary ammonium [quaternary ammonium ion] (outside): CHEBI:35267; formula NR4, charge 1; SMILES *[N+]([1*])([2*])[3*]
- ATP [ATP(4−)]: CHEBI:30616; formula C10H12N5O13P3, charge -4; SMILES Nc1ncnc2c1ncn2[C@@H]1O[C@H](COP(=O)([O-])OP(=O)([O-])OP(=O)([O-])[O-])[C@@H](O)[C@H]1O
- H2O [water]: CHEBI:15377; formula H2O, charge 0; SMILES O
Right side:
- a quaternary ammonium [quaternary ammonium ion] (inside): CHEBI:35267; formula NR4, charge 1; SMILES *[N+]([1*])([2*])[3*]
- ADP [ADP(3−)]: CHEBI:456216; formula C10H12N5O10P2, charge -3; SMILES Nc1ncnc2c1ncn2[C@@H]1O[C@H](COP(=O)([O-])OP(=O)([O-])[O-])[C@@H](O)[C@H]1O
- phosphate [hydrogenphosphate]: CHEBI:43474; formula HO4P, charge -2; SMILES O=P([O-])([O-])O
- H(+) [hydron]: CHEBI:15378; formula H, charge 1; SMILES [H+]
Reaction SMILES (left to right): *[N+]([1*])([2*])[3*].NC1=NC=NC2=C1N=CN2[C@@H]1O[C@H](COP(=O)([O-])OP(=O)([O-])OP(=O)([O-])[O-])[C@@H](O)[C@H]1O.[H]O[H]>>*[N+]([1*])([2*])[3*].NC1=NC=NC2=C1N=CN2[C@@H]1O[C@H](COP(=O)([O-])OP(=O)([O-])[O-])[C@@H](O)[C@H]1O.O=P([O-])([O-])O.[H+]
Status: approved, transport across a membrane, chemically balanced.
Gene Ontology function: GO:0015418 ABC-type quaternary ammonium compound transporting activity
Cross-references: EcoCyc RXN-8638; MetaCyc RXN-8638
General form of 1 reaction(s):
- ergothioneine(out) + ATP + H2O = ergothioneine(in) + ADP + phosphate + H(+) (RHEA:76247)

Enzymes curated in Swiss-Prot (8 proteins, 7 organisms):
- Bacillus subtilis (strain 168): opuAA, Glycine betaine transport ATP-binding protein OpuAA (P46920)
- Lactococcus lactis subsp. lactis (strain IL1403) (Streptococcus lactis): opuAA, Glycine betaine transport ATP-binding protein OpuAA (Q9KIF7)
- Listeria monocytogenes: opuCA, Carnitine transport ATP-binding protein OpuCA (Q9KHT9)
- Listeria monocytogenes serotype 1/2a (strain 10403S): opuCA, Carnitine transport ATP-binding protein OpuCA (G2JZ44); gbuA, Glycine betaine/carnitine transport ATP-binding protein GbuA (Q9RR46)
- Pelagibacter ubique (strain HTCC1062): tmoW, Trimethylamine N-oxide transport system ATP-binding protein TmoW (Q4FL37; physiological direction left-to-right; curator inference; PMID:35295296)
- Rhizobium meliloti (Ensifer meliloti) (Sinorhizobium meliloti): hutV, High-affinity histidine transport system ATP-binding protein HutV (Q9KKE1; physiological direction left-to-right; curator inference; PMID:10850986)
- Ruegeria pomeroyi (strain ATCC 700808 / DSM 15171 / DSS-3) (Silicibacter pomeroyi): tmoW, Trimethylamine N-oxide transport system ATP-binding protein TmoW (Q5LT65; physiological direction left-to-right; curator inference; PMID:24550299)

Literature: PMID:12766159, PMID:14623183, PMID:9335265, PMID:12581365, PMID:14609945, PMID:11742979
